Organism: Streptomyces coelicolor A3(2)
Source: Abasy Atlas (part 2 of 2)

- SCO6376: weak evidence
- SCO6375: weak evidence
- SCO1784: weak evidence
- SCO1783: weak evidence
- rnhB (SCO5812): weak evidence
- SCO3748: weak evidence
- SCO3749: weak evidence
- SCO6751: weak evidence
- SCO6752: weak evidence
- SCO6206: weak evidence
- SCO6207: weak evidence
- SCO6205: weak evidence
- SCO6759, phytoene synthase: weak evidence
- SCO0688: weak evidence
- SCO7408: weak evidence
- SCO0680: weak evidence
- SCO0681: weak evidence
- SCO0682: weak evidence
- SCO0683: weak evidence
- SCO0684: weak evidence
- SCO0685: weak evidence
- SCO0686: weak evidence
- SCO0687: weak evidence
- SCO2348: weak evidence
- SCO6972: weak evidence
- SCO7086: weak evidence
- hrdD (SCO3202), RNA polymerase principal sigma factor: weak evidence
- SCO6028: weak evidence
- SCO7579: weak evidence
- SCO7578: weak evidence
- SCO4076: weak evidence
- SCO4070: weak evidence
- SCO4983: weak evidence
- SCO2675: weak evidence
- SCO1938: weak evidence
- SCO3542: weak evidence
- SCO1935: weak evidence
- SCO1930: weak evidence
- SCO1933: weak evidence
- SCO4530: weak evidence
- SCO7797: weak evidence
- SCO2670: weak evidence
- SCO1334: weak evidence
- SCO4212: weak evidence
- SCO4211: weak evidence
- SCO0220: weak evidence
- SCO4164: weak evidence
- SCO0110: weak evidence
- SCO4181: weak evidence
- SCO4180, iron uptake regulatory protein: weak evidence
- SCO4186: weak evidence
- SCO5856: weak evidence
- SCO5854: weak evidence
- SCO5855: weak evidence
- SCO5853: weak evidence
- SCO1809: weak evidence
- SCO1808: weak evidence
- SCO0536: weak evidence
- SCO0537: weak evidence
- SCO4857: weak evidence
- SCO4856: weak evidence
- SCO4675: weak evidence
- SCO4858: weak evidence
- SCO4676: weak evidence
- SCO1489, DNA-binding protein: weak evidence
- SCO4322: weak evidence
- SCO4321: weak evidence
- pth (SCO3125): weak evidence
- SCO1485: weak evidence
- dnaJ2 (SCO2554): weak evidence
- SCO5100: weak evidence
- SCO5101: weak evidence
- SCO5102: weak evidence
- nadK2 (SCO1781): weak evidence
- alr (SCO4745): weak evidence
- SCO1242: weak evidence
- SCO4699: weak evidence
- SCO4698: weak evidence
- SCO5581: weak evidence
- SCO5582, regulator: weak evidence
- SCO5589: weak evidence
- SCO5610: weak evidence
- SCO5611: weak evidence
- SCO5612: weak evidence
- SCO2912: weak evidence
- SCO2910, cysteine synthase: weak evidence
- SCO2911, hypothetical protein: weak evidence
- SCO2917: weak evidence
- SCO2915: weak evidence
- SCO2041: weak evidence
- SCO2042: weak evidence
- SCO2043: weak evidence
- SCO2045: weak evidence
- SCO2049: weak evidence
- SCO1799: weak evidence
- SCO1798: weak evidence
- atpI (SCO5366): weak evidence
- SCO2681: weak evidence
- SCO4524: weak evidence
- SCO4527: weak evidence
- SCO2685: weak evidence
- SCO4529: weak evidence
- SCO4528: weak evidence
- SCO1793: weak evidence
- SCO1792: weak evidence
- SCO1067: weak evidence
- SCO1794: weak evidence
- SCO1797: weak evidence
- SCO1796: weak evidence
- SCO0820: weak evidence
- hemL (SCO4469): weak evidence
- hemB (SCO3311): weak evidence
- hemA (SCO3319): weak evidence
- hemE (SCO6031): weak evidence
- pkaA (SCO2974): weak evidence
- pkaB (SCO2973): weak evidence
- SCO5929: weak evidence
- SCO5922: weak evidence
- SCO3402: weak evidence
- SCO3401: weak evidence
- SCO3405: weak evidence
- SCO3408: weak evidence
- SCO1665: weak evidence
- SCO1664: weak evidence
- SCO1662, hypothetical protein: weak evidence
- SCO2464: weak evidence
- SCO5328: weak evidence
- SCO5329: weak evidence
- SCO1461: weak evidence
- SCO1469: weak evidence
- SCO2860: weak evidence
- trmD (SCO5594): weak evidence
- SCO2868: weak evidence
- SCO2869: weak evidence
- SCO2558: weak evidence
- pksC (SCO3821): weak evidence
- mshB (SCO5126): weak evidence
- mshC (SCO1663): weak evidence
- SCO3313: weak evidence
- SCO2268: weak evidence
- SCO2269: weak evidence
- SCO3558: weak evidence
- SCO2260: weak evidence
- SCO2261: weak evidence
- SCO2265: weak evidence
- SCO3796: weak evidence
- SCO3794: weak evidence
- valS (SCO2615): weak evidence
- SCO3799: weak evidence
- SCO6569: weak evidence
- SCO6568: weak evidence
- SCO6567: weak evidence
- nucS (SCO5388): weak evidence
- SCO2314: weak evidence
- SCO2316: weak evidence
- SCO2317: weak evidence
- SCO6169: weak evidence
- SCO5953: weak evidence
- SCO2318: weak evidence
- SCO2319: weak evidence
- SCO1224: weak evidence
- fabH2 (SCO3246), 3-oxoacyl-(acyl carrier protein) synthase III: weak evidence
- fabH1 (SCO2388): weak evidence
- tpiA (SCO1945): weak evidence
- rpsR1 (SCO3908): weak evidence
- trpD1 (SCO2147): weak evidence
- SCO6300: weak evidence
- SCO6657: weak evidence
- recO (SCO2510): weak evidence
- SCO7364: weak evidence
- SCO7365: weak evidence
- SCO7363: weak evidence
- SCO6651: weak evidence
- der (SCO1758): weak evidence
- SCO6761: weak evidence
- SCO6760, phytoene synthase: weak evidence
- SCO6763: weak evidence
- SCO6762: weak evidence
- SCO6410: weak evidence
- SCO7146: weak evidence
- SCO6781: weak evidence
- uppS1 (SCO2509): weak evidence
- uppS2 (SCO3858): weak evidence
- SCO7091: weak evidence
- SCO7092: weak evidence
- SCO7093: weak evidence
- secA (SCO3005): weak evidence
- SCO5956: weak evidence
- SCO0783: weak evidence
- SCO0782: weak evidence
- tsaD (SCO4752): weak evidence
- SCO0784: weak evidence
- ctaD1 (SCO2155): weak evidence
- SCO0038: weak evidence
- SCO0037: weak evidence
- SCO4067: weak evidence
- SCO2897: weak evidence
- SCO4994: weak evidence
- ilvE (SCO5523): weak evidence
- ilvD (SCO3345): weak evidence
- SCO1928: weak evidence
- map2 (SCO6409): weak evidence
- map3 (SCO2266): weak evidence
- sti1 (SCO0762): weak evidence
- SCO4208: weak evidence
- scoF (SCO0527): weak evidence
- SCO1322: weak evidence
- SCO1323: weak evidence
- SCO1327: weak evidence
- scoT (SCO6287): weak evidence
- ffh (SCO5586): weak evidence
- SCO1816: weak evidence
- SCO1817: weak evidence
- SCO1814: weak evidence
- SCO1815: weak evidence
- SCO1812: weak evidence
- SCO1813: weak evidence
- SCO1810: weak evidence
- SCO1811: weak evidence
- SCO1819: weak evidence
- panC (SCO3383): weak evidence
- panB (SCO2256): weak evidence
- SCO4848: weak evidence
- SCO4849: weak evidence
- SCO4847: weak evidence
- SCO1839: weak evidence
- SCO4442: weak evidence
- SCO4335: weak evidence
- SCO4336: weak evidence
- SCO4337: weak evidence
- SCO4330: weak evidence
- SCO4447: weak evidence
- SCO4333: weak evidence
- SCO4338: weak evidence
- SCO4687: weak evidence
- SCO1254: weak evidence
- SCO1257: weak evidence
- SCO4688: weak evidence
- SCO4689: weak evidence
- SCO5844: weak evidence
- SCO5629: weak evidence
- SCO5623: weak evidence
- SCO5555: weak evidence
- SCO1782: weak evidence
- SCO5552: weak evidence
- dapF (SCO5793): weak evidence
- SCO2075: weak evidence
- SCO2252: weak evidence
- SCO2070: weak evidence
- SCO2679: weak evidence
- SCO2678: weak evidence
- SCO2677: weak evidence
- SCO2676: weak evidence
- SCO1072: weak evidence
- SCO4532: weak evidence
- SCO2671: weak evidence
- SCO4531: weak evidence
- SCO3300: weak evidence
- SCO4588: weak evidence
- SCO2628: weak evidence
- SCO3302: weak evidence
- SCO5481: weak evidence
- SCO5952: weak evidence
- SCO5483: weak evidence
- SCO5485: weak evidence
- SCO5484: weak evidence
- SCO5955: weak evidence
- SCO5486: weak evidence
- SCO4971: weak evidence
- SCO1672: weak evidence
- SCO1673: weak evidence
- SCO1676: weak evidence
- SCO1677: weak evidence
- SCO1675: weak evidence
- SCO4580: weak evidence
- SCO1474: weak evidence
- SCO1470: weak evidence
- SCO2158: weak evidence
- SCO1472: weak evidence
- recF (SCO3876): weak evidence
- ispH (SCO5058): weak evidence
- recR (SCO3618): weak evidence
- SCO2896: weak evidence
- SCO2895: weak evidence
- SCO2894: weak evidence
- tatA (SCO1633): weak evidence
- tatC (SCO1632): weak evidence
- tatB (SCO5150): weak evidence
- SCO2255: weak evidence
- SCO2526: weak evidence
- SCO2525: weak evidence
- SCO2524: weak evidence
- SCO2523: weak evidence
- SCO2522: weak evidence
- SCO2521: weak evidence
- SCO2520: weak evidence
- SCO2259: weak evidence
- SCO3301: weak evidence
- SCO2529: weak evidence
- SCO2097: weak evidence
- SCO2093: weak evidence
- guaB (SCO4770), inosine 5' monophosphate dehydrogenase: weak evidence
- SCO2091: weak evidence
- SCO2090: weak evidence
- SCO6570: weak evidence
- SCO6571: weak evidence
- SCO1753: weak evidence
- greA (SCO4965): weak evidence
- SCO6170: weak evidence
- SCO6171: weak evidence
- SCO6172: weak evidence
- SCO2322: weak evidence
- SCO3235: weak evidence
- SCO3237: weak evidence
- miaA (SCO5791): weak evidence
- SCO6310: weak evidence
- SCO6312: weak evidence
- cofD (SCO3036): weak evidence
- SCO3120: weak evidence
- SCO3121: weak evidence
- efp (SCO1491): weak evidence
- SCO7318: weak evidence
- SCO6776: weak evidence
- SCO6774: weak evidence
- SCO6775: weak evidence
- SCO6405: weak evidence
- SCO7138: weak evidence
- SCO6956: weak evidence
- SCO6957: weak evidence
- SCO6954: weak evidence
- SCO6955: weak evidence
- SCO6958: weak evidence
- SCO6959: weak evidence
- fbiC (SCO4429): weak evidence
- fbiB (SCO3037): weak evidence
- SCO6791: weak evidence
- SCO6792: weak evidence
- sigE (SCO3356), ECF sigma factor: weak evidence
- SCO7227: weak evidence
- SCO7226: weak evidence
- SCO7221: weak evidence
- SCO7552: weak evidence
- SCO7045: weak evidence
- SCO4055: weak evidence
- SCO0021: weak evidence
- SCO4056: weak evidence
- xyoA (SCO6147): weak evidence
- ctaF (SCO2154): weak evidence
- clpX (SCO2617): weak evidence
- ssb2 (SCO3907): weak evidence
- ctaE (SCO2151): weak evidence
- ctaB (SCO1934): weak evidence
- ctaC (SCO2156): weak evidence
- clpS (SCO2916): weak evidence
- bfr (SCO2113): weak evidence
- SCO5778: weak evidence
- clpB (SCO3661), ATP-dependent protease ATP-binding subunit: weak evidence
- SCO2321: weak evidence
- SCO2320: weak evidence
- SCO0245: weak evidence
- SCO0246: weak evidence
- SCO0247: weak evidence
- SCO1863, hypothetical protein: weak evidence
- SCO1862: weak evidence
- SCO5833: weak evidence
- SCO5839: weak evidence
- SCO1868: weak evidence
- SCO4838: weak evidence
- afsK (SCO4423): weak evidence
- SCO1152: weak evidence
- SCO4300: weak evidence
- SCO4303: weak evidence
- SCO4512: weak evidence
- SCO4513: weak evidence
- SCO1268: weak evidence
- arc (SCO1648): weak evidence
- SCO1260: weak evidence
- SCO4945: weak evidence
- SCO5639: weak evidence
- SCO4231: weak evidence
- SCO4230, response regulator: weak evidence
- SCO4232: weak evidence
- SCO5636: weak evidence
- SCO5637: weak evidence
- SCO2361: weak evidence
- SCO2069: weak evidence
- SCO2060: weak evidence
- SCO2061: weak evidence
- SCO2066: weak evidence
- SCO2065: weak evidence
- SCO4549: weak evidence
- SCO4548: weak evidence
- SCO5495: weak evidence
- SCO5124: weak evidence
- SCO5125: weak evidence
- SCO5122: weak evidence
- SCO5123: weak evidence
- SCO5940: weak evidence
- SCO5941: weak evidence
- SCO5942: weak evidence
- fdhD (SCO6558): weak evidence
- SCO3421: weak evidence
- SCO3420: weak evidence
- SCO3931: weak evidence
- SCO1686: weak evidence
- SCO1443: weak evidence
- SCO1442: weak evidence
- SCO1444: weak evidence
- SCO2790: weak evidence
- SCO2791: weak evidence
- SCO2792, AraC family transcription regulator: weak evidence
- SCO2797: weak evidence
- SCO2884: weak evidence
- dut (SCO5868): weak evidence
- SCO2881: weak evidence
- SCO2882: weak evidence
- SCO2883: weak evidence
- SCO3688: weak evidence
- atpH (SCO5370): weak evidence
- SCO3681: weak evidence
- SCO3680: weak evidence
- asd2 (SCO3614): weak evidence
- SCO3685: weak evidence
- SCO3684: weak evidence
- SCO3687: weak evidence
- gap (SCO1947): weak evidence
- SCO2534: weak evidence
- SCO2535: weak evidence
- SCO2246: weak evidence
- SCO2247: weak evidence
- SCO2532: weak evidence
- SCO1849: weak evidence
- SCO2248: weak evidence
- SCO6098: weak evidence
- SCO6541: weak evidence
- SCO6540: weak evidence
- SCO6090: weak evidence
- SCO6097: weak evidence
- SCO0072: weak evidence
- SCO6149: weak evidence
- SCO6148: weak evidence
- SCO2338: weak evidence
- SCO2339: weak evidence
- SCO6145: weak evidence
- SCO6144: weak evidence
- SCO6146: weak evidence
- hrcA (SCO2555): weak evidence
- SCO4130: weak evidence
- SCO6386: weak evidence
- SCO3111: weak evidence
- SCO3110: weak evidence
- SCO4131: weak evidence
- SCO3115: weak evidence
- SCO3117: weak evidence
- SCO3116: weak evidence
- SCO3119: weak evidence
- SCO4136: weak evidence
- SCO4137: weak evidence
- SCO7252: weak evidence
- SCO4135: weak evidence
- SCO4498: weak evidence
- SCO1569: weak evidence
- SCO4240: weak evidence
- smpB (SCO2966), SsrA-binding protein: weak evidence
- SCO2573: weak evidence
- SCO1205: weak evidence
- SCO2574: weak evidence
- SCO2575: weak evidence
- SCO5661: weak evidence
- SCO7549: weak evidence
- SCO3571: weak evidence
- SCO5663: weak evidence
- SCO7057: weak evidence
- SCO7051: weak evidence
- rsfS (SCO2577): weak evidence
- SCO7059: weak evidence
- ptsI (SCO1391), phosphoenolpyruvate-protein phosphotransferase: weak evidence
- ptsH (SCO5841), phosphocarrier protein HPr: weak evidence
- ychF (SCO5061): weak evidence
- SCO4497: weak evidence
- SCO0495: weak evidence
- SCO0494: weak evidence
- SCO0491: weak evidence
- SCO0493: weak evidence
- SCO0492: weak evidence
- nuoC (SCO4564): weak evidence
- nuoA (SCO4562): weak evidence
- nuoF (SCO4567): weak evidence
- nuoG (SCO4568): weak evidence
- SCO0305: weak evidence
- SCO0304: weak evidence
- nuoH (SCO4569): weak evidence
- nuoL (SCO4573): weak evidence
- SCO1308: weak evidence
- SCO6953: weak evidence
- SCO1302: weak evidence
- SCO1300: weak evidence
- SCO1301: weak evidence
- proS (SCO5699): weak evidence
- SCO1307: weak evidence
- lipA (SCO2194): weak evidence
- SCO1871: weak evidence
- SCO1872: weak evidence
- lipB (SCO2193): weak evidence
- SCO5809: weak evidence
- SCO5807: weak evidence
- SCO5806: weak evidence
- SCO4044: weak evidence
- SCO4043: weak evidence
- SCO4822: weak evidence
- SCO4823: weak evidence
- SCO4825: weak evidence
- SCO4826: weak evidence
- SCO5792: weak evidence
- SCO4316: weak evidence
- SCO4317: weak evidence
- SCO4314: weak evidence
- SCO4312: weak evidence
- SCO4313: weak evidence
- SCO4311: weak evidence
- SCO0277: weak evidence
- SCO4226: weak evidence
- SCO4227: weak evidence
- SCO4228, phosphate transport system regulator: weak evidence
- SCO4229, sensor kinase: weak evidence
- SCO0278: weak evidence
- SCO5575: weak evidence
- SCO5574: weak evidence
- SCO1054: weak evidence
- SCO5579: weak evidence
- SCO4558: weak evidence
- SCO4559: weak evidence
- lexA (SCO5803): weak evidence
- SCO2651: weak evidence
- SCO4551: weak evidence
- SCO2653: weak evidence
- SCO2652: weak evidence
- SCO2655: weak evidence
- SCO2657: weak evidence
- SCO2656: weak evidence
- SCO0872: weak evidence
- SCO0871: weak evidence
- SCO0870: weak evidence
- SCO5979: weak evidence
- SCO5978: weak evidence
- SCO5152: weak evidence
- SCO5157: weak evidence
- SCO5156: weak evidence
- SCO5159: weak evidence
- SCO5158: weak evidence
- rlmN (SCO5645): weak evidence
- nuoD2 (SCO4565): weak evidence
- SCO3927: weak evidence
- infC (SCO1600): weak evidence
- infA (SCO4725): weak evidence
- SCO1698: weak evidence
- SCO5866: weak evidence
- SCO1697: weak evidence
- SCO0904: weak evidence
- SCO0903: weak evidence
- SCO0902: weak evidence
- SCO1457: weak evidence
- SCO3327: weak evidence
- SCO3324: weak evidence
- SCO3325: weak evidence
- SCO3322: weak evidence
- SCO3323, RNA polymerase sigma factor: weak evidence
- SCO3321: weak evidence
- SCO3328, hypothetical protein: weak evidence
- SCO2501: weak evidence
- SCO5206, hydrogen peroxide sensitive repressor: weak evidence
- SCO5205: weak evidence
- SCO2502: weak evidence
- SCO2505, ABC-transporter metal-binding lipoprotein: weak evidence
- SCO5202: weak evidence
- SCO2507, metal transport ABC transporter: weak evidence
- SCO5200: weak evidence
- SCO3710: weak evidence
- SCO6089: weak evidence
- SCO6083: weak evidence
- pyrR (SCO1488): weak evidence
- pyrG (SCO1776): weak evidence
- pyrF (SCO1481): weak evidence
- pyrD (SCO1482): weak evidence
- pyrC (SCO1486): weak evidence
- pyrB (SCO1487): weak evidence
- tuf1 (SCO4662): weak evidence
- SCO6159: weak evidence
- SCO2340: weak evidence
- SCO2347: weak evidence
- SCO2346: weak evidence
- SCO3692: weak evidence
- SCO7553: weak evidence
- SCO3690: weak evidence
- SCO3691: weak evidence
- SCO6020: weak evidence
- SCO2970: weak evidence
- SCO1517: weak evidence
- SCO0983: weak evidence
- SCO7729: weak evidence
- SCO3101: weak evidence
- ftsH2 (SCO3404): weak evidence
- SCO7680: weak evidence
- SCO4054: weak evidence
- SCO3620: weak evidence
- trpC1 (SCO2039): weak evidence
- SCO6334: weak evidence
- SCO6335: weak evidence
- SCO7061: weak evidence
- SCO7060: weak evidence
- glyQS (SCO2504): weak evidence
- SCO2684: weak evidence
- folD (SCO4824): weak evidence
- folB (SCO3400): weak evidence
- rho (SCO5357): weak evidence
- SCO0640: weak evidence
- SCO0641: weak evidence
- SCO1999: weak evidence
- SCO1998: weak evidence
- SCO0462: weak evidence
- SCO0463: weak evidence
- rpoZ (SCO1478): weak evidence
- SCO1991: weak evidence
- SCO1990: weak evidence
- rpoC (SCO4655): weak evidence
- rpoB (SCO4654): weak evidence
- rpoA (SCO4729): weak evidence
- SCO4811: weak evidence
- SCO4810: weak evidence
- SCO4812: weak evidence
- SCO5813: weak evidence
- SCO1841: weak evidence
- SCO1840: weak evidence
- SCO5814: weak evidence
- SCO5815: weak evidence
- SCO4037: weak evidence
- SCO5782: weak evidence
- SCO5783: weak evidence
- rpsD (SCO1505): weak evidence
- rpsC (SCO4708): weak evidence
- rpsB (SCO5624): weak evidence
- SCO5784: weak evidence
- SCO5785: weak evidence
- rpsO (SCO5736): weak evidence
- SCO4490: weak evidence
- rpsM (SCO4727): weak evidence
- rpsL (SCO4659): weak evidence
- rpsK (SCO4728): weak evidence
- rpsJ (SCO4701): weak evidence
- rpsI (SCO4735): weak evidence
- rpsH (SCO4716): weak evidence
- rpsS (SCO4706): weak evidence
- rpsQ (SCO4711): weak evidence
- rpsP (SCO5591): weak evidence
- rpsZ (SCO4715): weak evidence
- SCO3158: weak evidence
- SCO4963: weak evidence
- SCO4789: weak evidence
- SCO4964: weak evidence
- SCO4969: weak evidence
- SCO4784: weak evidence
- SCO6157: weak evidence
- SCO4566: weak evidence
- SCO5565: weak evidence
- SCO2648: weak evidence
- thiC (SCO3928): weak evidence
- thiG (SCO2109): weak evidence
- SCO4389: weak evidence
- SCO1510: weak evidence
- SCO0869: weak evidence
- SCO5966: weak evidence
- SCO5040: weak evidence
- SCO0867: weak evidence
- SCO5141: weak evidence
- SCO5142: weak evidence
- SCO5143: weak evidence
- SCO5144: weak evidence
- SCO5145: weak evidence
- SCO5146: weak evidence
- SCO5147: weak evidence
- SCO5148: weak evidence
- SCO5045: weak evidence
- SCO5044: weak evidence
- SCO3919: weak evidence
- purE (SCO3059), phosphoribosylaminoimidazole carboxylase catalytic subunit PurE: weak evidence
- SCO3911: weak evidence
- SCO3910: weak evidence
- SCO3917: weak evidence
- SCO2031: weak evidence
- SCO5048: weak evidence
- SCO2033: weak evidence
- SCO2032: weak evidence
- SCO1423: weak evidence
- SCO1422: weak evidence
- SCO0918: weak evidence
- SCO5365: weak evidence
- SCO3355: weak evidence
- SCO2519: weak evidence
- SCO2514: weak evidence
- ahcY (SCO3023): weak evidence
- SCO5218: weak evidence
- SCO5219: weak evidence
- groL2 (SCO4296): weak evidence
- groL1 (SCO4762): weak evidence
- SCO3778: weak evidence
- tsf (SCO5625): weak evidence
- SCO2351: weak evidence
- SCO2352: weak evidence
- SCO2353: weak evidence
- SCO2354: weak evidence
- SCO2356: weak evidence
- pheT (SCO1594): weak evidence
- SCO6639: weak evidence
- SCO6638: weak evidence
- SCO6636: weak evidence
- SCO6635: weak evidence
- SCO6631: weak evidence
- SCO6630: weak evidence
- nadB (SCO3382): weak evidence
- nadA (SCO2162): weak evidence
- SCO3177: weak evidence
- SCO3176: weak evidence
- nadE (SCO0506): weak evidence
- nadD (SCO2579): weak evidence
- SCO5822: weak evidence
- rplX (SCO4713): weak evidence
- rplY (SCO3124): weak evidence
- rplV (SCO4707): weak evidence
- rplW (SCO4704): weak evidence
- rplT (SCO1598): weak evidence
- rplU (SCO2597): weak evidence
- SCO2962: weak evidence
- rplS (SCO5595): weak evidence
- rplP (SCO4709): weak evidence
- rplQ (SCO4730): weak evidence
- rplN (SCO4712): weak evidence
- rplL (SCO4653): weak evidence
- rplM (SCO4734): weak evidence
- rplJ (SCO4652): weak evidence
- rplK (SCO4648): weak evidence
- rplI (SCO3909): weak evidence
- rplD (SCO4703): weak evidence
- rplE (SCO4714): weak evidence
- rplB (SCO4705): weak evidence
- rplC (SCO4702): weak evidence
- rplA (SCO4649): weak evidence
- SCO7216: weak evidence
- SCO3006: weak evidence
- rex (SCO3320), redox-sensing transcriptional repressor Rex: weak evidence
- SCO7215: weak evidence
- SCO7212: weak evidence
- SCO7213: weak evidence
- SCO7211: weak evidence
- SCO3009: weak evidence
- SCO3292: weak evidence
- metG (SCO3792): weak evidence
- metE (SCO0985): weak evidence
- metK (SCO1476): weak evidence
- metN (SCO1559): weak evidence
- SCO0413: weak evidence
- SCO7074: weak evidence
- SCO7072: weak evidence
- SCO7073: weak evidence
- SCO7071: weak evidence
- SCO7580: weak evidence
- glkA (SCO2126): weak evidence
- sepF3 (SCO5967): weak evidence
- sepF2 (SCO2079): weak evidence
- sepF1 (SCO1749): weak evidence
- SCO7277, regulator protein: weak evidence
- SCO7101: weak evidence
- SCO0673: weak evidence
- SCO0676: weak evidence
- SCO0451: weak evidence
- SCO0450: weak evidence
- SCO0108: weak evidence
- SCO0107: weak evidence
- pgl (SCO1939): weak evidence
- pgk (SCO1946): weak evidence
- SCO4402: weak evidence
- SCO4304: weak evidence
- SCO5649: weak evidence
- SCO1853: weak evidence
- SCO1850: weak evidence
- SCO4809: weak evidence
- SCO2941: weak evidence
- SCO0076: weak evidence
- SCO4026: weak evidence
- SCO4027: weak evidence
- SCO4028: weak evidence
- SCO4029: weak evidence
- SCO2349: weak evidence
- SCO1212: weak evidence
- SCO1213: weak evidence
- SCO1215: weak evidence
- SCO1216: weak evidence
- fbpC (SCO5648): weak evidence
- SCO5777: weak evidence
- SCO4373: weak evidence
- SCO4374: weak evidence
- SCO5772: weak evidence
- SCO5771: weak evidence
- dnaA (SCO3879): weak evidence
- dnaE (SCO2064): weak evidence
- SCO4978: weak evidence
- SCO0298: weak evidence
- SCO4972: weak evidence
- SCO4973: weak evidence
- SCO4970: weak evidence
- dnaN (SCO3878): weak evidence
- SCO2985: weak evidence
- SCO5519: weak evidence
- SCO4571: weak evidence
- SCO5513: weak evidence
- SCO5512: weak evidence
- SCO5511: weak evidence
- SCO5510: weak evidence
- SCO5515: weak evidence
- SCO4775: weak evidence
- SCO4776: weak evidence
- SCO4771: weak evidence
- SCO1504: weak evidence
- SCO1507: weak evidence
- SCO1500: weak evidence
- SCO1502: weak evidence
- SCO1503: weak evidence
- SCO5999: weak evidence
- SCO5998: weak evidence
- SCO5996: weak evidence
- coaX (SCO3380): weak evidence
- SCO5178, molybdopterin biosynthesis-like protein MoeZ: weak evidence
- SCO1186: weak evidence
- pfkA3 (SCO1214): weak evidence
- pfkA2 (SCO5426): weak evidence
- SCO4526: weak evidence
- SCO5170: weak evidence
- SCO5173: weak evidence
- SCO5172: weak evidence
- SCO5355: weak evidence
- SCO5354: weak evidence
- cimA (SCO5529): weak evidence
- SCO7404: weak evidence
- SCO5423: weak evidence
- SCO2181: weak evidence
- SCO2180: weak evidence
- SCO2183: weak evidence
- groS (SCO4761): weak evidence
- SCO5199: weak evidence
- SCO5198: weak evidence
- SCO0923: weak evidence
- SCO0922: weak evidence
- SCO0925: weak evidence
- SCO0924: weak evidence
- wblH (SCO6715): weak evidence
- SCO0929: weak evidence
- SCO1431: weak evidence
- wblE (SCO5240): weak evidence
- SCO1433: weak evidence
- SCO1434: weak evidence
- SCO1435: weak evidence
- SCO1436: weak evidence
- rpmJ1 (SCO4726): weak evidence
- SCO3582: weak evidence
- SCO5220: weak evidence
- SCO3580: weak evidence
- SCO3581: weak evidence
- SCO2293: weak evidence
- SCO2560: weak evidence
- SCO2295: weak evidence
- SCO2294: weak evidence
- SCO2296: weak evidence
- SCO1724: weak evidence
- SCO1721: weak evidence
- SCO1722: weak evidence
- SCO1723: weak evidence
- SCO5638: weak evidence
- SCO4944: weak evidence
- jag (SCO3884): weak evidence
- trpS2 (SCO4839): weak evidence
- trpS1 (SCO3334): weak evidence
- SCO2364: weak evidence
- SCO1498: weak evidence
- SCO3768: weak evidence
- SCO2362: weak evidence
- SCO3766: weak evidence
- SCO3767: weak evidence
- SCO3764: weak evidence
- SCO3765: weak evidence
- SCO2167: weak evidence
- SCO2161, hypothetical protein: weak evidence
- SCO2169: weak evidence
- SCO2168: weak evidence
- nuoK2 (SCO4572): weak evidence
- SCO6624: weak evidence
- SCO6625: weak evidence
- SCO6626: weak evidence
- SCO5546: weak evidence
- SCO6622: weak evidence
- aroH (SCO2115): weak evidence
- nhaA3 (SCO3564): weak evidence
- SCO3160: weak evidence
- SCO3161: weak evidence
- SCO3162, esterase: weak evidence
- zwf2 (SCO1937): weak evidence
- uvrA (SCO1958): weak evidence
- SCO6537: weak evidence
- SCO6538: weak evidence
- SCO6539: weak evidence
- SCO2999: weak evidence
- SCO6449: weak evidence
- SCO6001: weak evidence
- SCO6445: weak evidence
- SCO6446: weak evidence
- SCO3015: weak evidence
- SCO3012: weak evidence
- SCO3013: weak evidence
- guaA (SCO4785): weak evidence
- SCO7003: weak evidence
- SCO6841: weak evidence
- SCO6996: weak evidence
- SCO6997: weak evidence
- SCO0114: weak evidence
- SCO4160: weak evidence
- SCO4165: weak evidence
- SCO0111: weak evidence
- SCO4166: weak evidence
- rpmI (SCO1599): weak evidence
- rpmH (SCO3880): weak evidence
- SCO7485: weak evidence
- rpmA (SCO2596): weak evidence
- rpmC (SCO4710): weak evidence
- rpmE (SCO5359): weak evidence
- SCO5500: weak evidence
- SCO4011: weak evidence
- SCO4010: weak evidence
- acyP (SCO5576): weak evidence
- SCO1883: weak evidence
- SCO1885: weak evidence
- SCO1884: weak evidence
- SCO1886: weak evidence
- SCO1225: weak evidence
- SCO5765: weak evidence
- SCO5766: weak evidence
- SCO4908: weak evidence
- SCO4905: weak evidence
- SCO5508: weak evidence
- SCO5509: weak evidence
- SCO2622: weak evidence
- SCO2623: weak evidence
- ackA (SCO5424): weak evidence
- SCO2625: weak evidence
- SCO2627: weak evidence
- SCO1081: weak evidence
- SCO1082: weak evidence
- SCO4583: weak evidence
- arsI (SCO3067): weak evidence
- arsJ (SCO0598): weak evidence
- SCO5507: weak evidence
- SCO4749: weak evidence
- SCO1535: weak evidence
- SCO1534: weak evidence
- SCO5487: weak evidence
- SCO3238: weak evidence
- rimO (SCO5752): weak evidence
- SCO5982: weak evidence
- SCO5169: weak evidence
- SCO5160: weak evidence
- SCO5161: weak evidence
- SCO5166: weak evidence
- SCO5167: weak evidence
- SCO6245: weak evidence
- SCO3239: weak evidence
- SCO2199: weak evidence
- mfd (SCO3109): weak evidence
- SCO5431: weak evidence
- SCO5432: weak evidence
- SCO2192: weak evidence
- SCO2191: weak evidence
- SCO2196: weak evidence
- SCO5439: weak evidence
- SCO2195: weak evidence
- SCO5185: weak evidence
- SCO1406: weak evidence
- SCO1153: weak evidence
- SCO5181: weak evidence
- SCO5182: weak evidence
- SCO2835: weak evidence
- SCO5189: weak evidence
- gmk (SCO1479): weak evidence
- SCO5263: weak evidence
- adk (SCO4723): weak evidence
- SCO4966: weak evidence
- SCO3378: weak evidence
- SCO3808: weak evidence
- SCO3807: weak evidence
- SCO3374: weak evidence
- SCO3370: weak evidence
- SCO3373: weak evidence
- SCO3800: weak evidence
- SCO2578: weak evidence
- SCO5239: weak evidence
- SCO2572: weak evidence
- dxs2 (SCO6013): weak evidence
- SCO5232: weak evidence
- SCO5233: weak evidence
- SCO2576: weak evidence
- SCO3972: weak evidence
- SCO3971: weak evidence
- SCO3977: weak evidence
- SCO3976: weak evidence
- SCO2337: weak evidence
- SCO7137: weak evidence
- SCO2370: weak evidence
- SCO2371: weak evidence
- SCO3175: weak evidence
- SCO1561: weak evidence
- SCO3174: weak evidence
- SCO3714: weak evidence
- SCO2176: weak evidence
- SCO3488: weak evidence
- SCO2170: weak evidence
- SCO7385: weak evidence
- SCO2178: weak evidence
- SCO6613: weak evidence
- SCO6612: weak evidence
- SCO6642: weak evidence
- SCO3625: weak evidence
- SCO6643: weak evidence
- SCO3159: weak evidence
- SCO6136: weak evidence
- dcd (SCO3678): weak evidence
- SCO6294: weak evidence
- SCO6057: weak evidence
- SCO6056: weak evidence
- SCO6055: weak evidence
- SCO6054: weak evidence
- SCO6053: weak evidence
- SCO6822: weak evidence
- SCO7678: weak evidence
- SCO7679: weak evidence
- SCO6357: weak evidence
- lysS (SCO3303): weak evidence
- SCO7275: weak evidence
- SCO7276: weak evidence
- mraY (SCO2087): weak evidence
- SCO7278, RNA polymerase sigma factor: weak evidence
- SCO7279: weak evidence
- cobS (SCO2177): weak evidence
- pta (SCO5425): weak evidence
- SCO5518: weak evidence
- hflX (SCO5796), hypothetical protein: weak evidence
- SCO6450: weak evidence
- SCO6457: weak evidence
- SCO6456: weak evidence
- SCO6273, type I polyketide synthase: weak evidence
- rsbA (SCO0599): weak evidence
- SCO3941: weak evidence
- SCO0617: weak evidence
- SCO0616: weak evidence
- SCO2880: weak evidence
- SCO0619: weak evidence
- SCO0618: weak evidence
- SCO6475: weak evidence
- SCO6476: weak evidence
- rsbV (SCO3549): weak evidence
- qcrB (SCO2148): weak evidence
- SCO4176: weak evidence
- qcrA (SCO2149): weak evidence
- SCO4177: weak evidence
- SCO0058: weak evidence
- asd1 (SCO2640): weak evidence
- SCO4855: weak evidence
- SCO3683: weak evidence
- SCO0544: weak evidence
- SCO0543: weak evidence
- SCO7217: weak evidence
- SCO5751: weak evidence
- SCO5753: weak evidence
- SCO5755: weak evidence
- SCO5754, hypothetical protein: weak evidence
- SCO4859: weak evidence
- SCO3686: weak evidence
- SCO4918: weak evidence
- SCO4919: weak evidence
- SCO4174: weak evidence
- SCO4175: weak evidence
- SCO4173: weak evidence
- SCO2530: weak evidence
- SCO4912: weak evidence
- SCO4913: weak evidence
- SCO4914: weak evidence
- SCO4915: weak evidence
- SCO4178: weak evidence

Regulon: hrdB regulon
Regulator gene: SCO5820
